An enzyme

[Reaction]
* UDP-alpha-D-galactose + soyasapogenol B 3-O-beta-D-glucuronide = UDP + soyasaponin III

[Reactions in KEGG]
* UDP-alpha-D-galactose + Soyasapogenol B 3-O-D-glucuronide <=> UDP + Soyasaponin III (R09753)

[Substrates]
* UDP-alpha-D-galactose; soyasapogenol B 3-O-beta-D-glucuronide

[Products]
* UDP; soyasaponin III

This enzyme is soyasapogenol B glucuronide galactosyltransferase.
EC 2.4.1.272
Class: Transferases > Glycosyltransferases > Hexosyltransferases
Systematic name: UDP-alpha-D-galactose:soyasapogenol B 3-O-glucuronide beta-D-galactosyltransferase
Also called: UDP-galactose:SBMG-galactosyltransferase; UGT73P2; GmSGT2 (gene name); UDP-galactose:soyasapogenol B 3-O-glucuronide beta-D-galactosyltransferase

[Comment]
* Part of the biosynthetic pathway for soyasaponins.

[Orthologs]
* soyasapogenol B glucuronide galactosyltransferase (UGT73P2, K18822)

[History]
* EC 2.4.1.272 created 2011

[References]
* Shibuya M et al. Identification and characterization of glycosyltransferases involved in the biosynthesis of soyasaponin I in Glycine max. FEBS Lett 584:2258-64 (2010) PMID:20350545
